kaempferide + S-adenosyl-L-methionine = 3,4'-O-dimethylkaempferol + S-adenosyl-L-homocysteine + H(+)
Rhea reaction RHEA:74755

Left side:
- kaempferide [kaempferide(1−)]: CHEBI:58925; formula C16H11O6, charge -1; SMILES COc1ccc(-c2oc3cc(O)cc(O)c3c(=O)c2[O-])cc1
- S-adenosyl-L-methionine [S-adenosyl-L-methionine zwitterion]: CHEBI:59789; formula C15H23N6O5S, charge 1; SMILES C[S+](CC[C@H]([NH3+])C(=O)[O-])C[C@H]1O[C@@H](n2cnc3c(N)ncnc32)[C@H](O)[C@@H]1O
Right side:
- 3,4'-O-dimethylkaempferol [3,4'-O-dimethylkaempferol 7-olate]: CHEBI:194074; formula C17H13O6, charge -1; SMILES COc1ccc(-c2oc3cc([O-])cc(O)c3c(=O)c2OC)cc1
- S-adenosyl-L-homocysteine [S-adenosyl-L-homocysteine zwitterion]: CHEBI:57856; formula C14H20N6O5S, charge 0; SMILES Nc1ncnc2c1ncn2[C@@H]1O[C@H](CSCC[C@H]([NH3+])C(=O)[O-])[C@@H](O)[C@H]1O
- H(+) [hydron]: CHEBI:15378; formula H, charge 1; SMILES [H+]
Reaction SMILES (left to right): COC1=CC=C(C2=C([O-])C(=O)C3=C(C=C(O)C=C3O)O2)C=C1.C[S+](CC[C@H]([NH3+])C(=O)[O-])C[C@H]1O[C@@H](N2C=NC3=C2N=CN=C3N)[C@H](O)[C@@H]1O>>COC1=CC=C(C2=C(OC)C(=O)C3=C(C=C([O-])C=C3O)O2)C=C1.NC1=NC=NC2=C1N=CN2[C@@H]1O[C@H](CSCC[C@H]([NH3+])C(=O)[O-])[C@@H](O)[C@H]1O.[H+]
Status: approved, chemically balanced.
Gene Ontology function: GO:0102451 kaempferide 3-O-methyltransferase activity
Cross-references: MetaCyc RXN-13937

Enzymes curated in Swiss-Prot (2 proteins, 2 organisms):
- Solanum habrochaites (Wild tomato) (Lycopersicon hirsutum): MOMT3, Myricetin 3-O-methyltransferase 3 (M9Z1G5; physiological direction left-to-right; experimental; PMID:22711283)
- Solanum lycopersicum (Tomato) (Lycopersicon esculentum): MOMT3, Myricetin 3-O-methyltransferase 3 (A0A3Q7HYF0; physiological direction left-to-right; experimental; PMID:22711283)

Literature: PMID:22711283
